Interferon-gamma (IFNG) pathway and its modeled representation to demonstrate the step-by-step calculations for protein-protein interactions at each node in this pathway and as an annexure section of other pathways
Computational Models Accurately Predict Multi-Cell Biomarker Profiles in Inflammation and Cancer. Carol L. Fischer, et al. Sci Rep. 2019;9:10877. PMC6659691, F3

The interferon-gamma (IFNG) pathway and its modeled representation to demonstrate the step-by-step calculations for protein-protein interactions at each node in this pathway and as an annexure section of other pathways. The network was predictive and biomarker outputs were read as percent change in expression with respect to the control network. (A) In the IFNG pathway IFNγ binds with IFNGR1 (e.g., IFNGR alpha chain). IFNGR beta chain is IFNGR2. Downstream signaling requires Janus-activated kinase 1 (JAK1), JAK2 which mediate Signal Transducer and Activator of Transcription 1 (STAT-1) activation, thereby transcribing pro-inflammatory markers and immune-checkpoint markers. (B) We included PMID references that support each step throughout the pathway. In the modeled representation of the IFNG pathway, ligand IFNG binds to receptor represented by Simple Michalis Menten Equation (SMM) where the IFNG acts as an inducer for receptor activation (1). FYN activated by ligand (3) bound activated receptor complex (IFNGR + JAK complex), represented by SMM. PIK3CA activation by GAB2 and IRS2 (4), where flux would be driven by more than one activator, therefore each activator is represented by SMM and the final flux would be the summation of individual reactions. CHUK and IKBKB mediated NFKB phosphorylation (5) is represented by SMM, where CHUK-IKBKB complex phosphorylates cytosolic NFKB and trans-locates to nucleus for gene transcription. IFNGR1 binding to JAK1 (2) is represented as irreversible mass action equation and STAT1 dimerization (6) is represented by irreversible mass action equation.

Automatic matches of the figure's words to Homo sapiens gene names (unchecked): IFNG, IFNGR1, IFNGR2, JAK2, FYN, RS1, GAB2, STAT1, IRS1, IRS2, FAS, CA1, KIN, IKBKB, CHUK, NFKB1, CCL2, CD36, IL12A, CXCR2, CXCR4, CXCL1, CCL4, CD40, CXCL2, IL15, MCL1, CCND1, CXCL9, CD40LG, IL17A, MYC, CCND2, CD80, VEGFA, JAK1, CD86
